Organism: Helicobacter hepaticus (strain ATCC 51449 / 3B1)

Sub-pathway: 5-amino-1-(5-phospho-D-ribosyl)imidazole from N(2)-formyl-N(1)-(5-phospho-D-ribosyl)glycinamide
Step 1 of 2: Phosphoribosylformylglycinamidine synthase subunit PurL, gene purL (HH_1825), UniProt Q7VF52, EC 6.3.5.3
  N(2)-formyl-N(1)-(5-phospho-beta-D-ribosyl)glycinamide + L-glutamine + ATP + H2O = 2-formamido-N(1)-(5-O-phospho-beta-D-ribosyl)acetamidine + L-glutamate + ADP + phosphate + H(+) [RHEA:17129]
  Location: Cytoplasm
  Function: Part of the phosphoribosylformylglycinamidine synthase complex involved in the purines biosynthetic pathway. Catalyzes the ATP-dependent conversion of formylglycinamide ribonucleotide (FGAR) and glutamine to yield formylglycinamidine ribonucleotide (FGAM) and glutamate. The FGAM synthase complex is composed of three subunits. PurQ produces an ammonia molecule by converting glutamine to glutamate. PurL transfers the ammonia molecule to FGAR to form FGAM in an ATP-dependent manner. PurS interacts with PurQ and PurL and is thought to assist in the transfer of the ammonia molecule from PurQ to PurL.
  Evidence for the pathway: by sequence model
Step 1 of 2: Phosphoribosylformylglycinamidine synthase subunit PurQ, gene purQ (HH_1621), UniProt Q7VFQ4, EC 6.3.5.3, 3.5.1.2
  N(2)-formyl-N(1)-(5-phospho-beta-D-ribosyl)glycinamide + L-glutamine + ATP + H2O = 2-formamido-N(1)-(5-O-phospho-beta-D-ribosyl)acetamidine + L-glutamate + ADP + phosphate + H(+) [RHEA:17129]
  L-glutamine + H2O = L-glutamate + NH4(+) [RHEA:15889]
  Location: Cytoplasm
  Evidence for the pathway: by sequence model

Sub-pathway: 5-amino-1-(5-phospho-D-ribosyl)imidazole-4-carboxamide from 5-amino-1-(5-phospho-D-ribosyl)imidazole-4-carboxylate
Step 1 of 2: Phosphoribosylaminoimidazole-succinocarboxamide synthase, gene purC (HH_1619), UniProt Q7VFQ6, EC 6.3.2.6
  5-amino-1-(5-phospho-D-ribosyl)imidazole-4-carboxylate + L-aspartate + ATP = (2S)-2-[5-amino-1-(5-phospho-beta-D-ribosyl)imidazole-4-carboxamido]succinate + ADP + phosphate + 2 H(+) [RHEA:22628]
  Evidence for the pathway: by sequence model

Pathway: IMP biosynthesis via de novo pathway (purine metabolism) in Helicobacter hepaticus (strain ATCC 51449 / 3B1).
